Target: integrin, alpha 5 subunit (fibronectin receptor, alpha polypeptide)
Class: catalytic receptor
Family: Integrins
Genes: human ITGA5; mouse Itga5; rat Itga5

Ligands:
volociximab (antibody, binding, selective; pKd 9.5; human; PMID 17786386, 18042290)